Candidate Homo sapiens genes, from OCR of the figure and alias matching: LDLR, CLDN1, HMGA2, CLTC, ITGB3, CLTA, CLTB, TGFBI, SCARB1, TNFRSF25

Caption: Hepatitis C virus replication cycle. The replicative cycle of hepatitis C virus (HCV) is displayed. HCV interaction with its cell receptors is shown. Upon entry, the HCV genome is released into the cytoplasm and subsequently translated and translocate into the RE. The membranous web is used as scaffold for viral replication. Interferon and TLR3 signaling pathways are disrupted by the HCV NS3/4A protease by cleaving MAVS and TRIF (upper right window). Assembled virions are released via the constitutive secretory pathway. HCV: Hepatitis C virus; MAVS: Mitochondrial antiviral signaling protein; TRIF: Toll-like receptor-domain-containing adapter-inducing interferon-β.
Paper: Hepatitis C virus molecular evolution: Transmission, disease progression and antiviral therapy. Maria Victoria Preciado, et al. World J Gastroenterol. 2014 Nov 21;20(43):15992-16013. PMC4239486, Figure 2
Pathway figure: Hepatitis C virus replication cycle
